Ortholog: spectrin alpha, erythrocytic
KEGG ortholog K27408
Symbol: SPTA

Diseases:
* Hereditary spherocytosis (H00230)
* Hereditary elliptocytosis (H00231)
* Hereditary pyropoikilocytosis (H01125)

Functional classification:
* KEGG Orthology (KO) > Brite Hierarchies > Protein families: signaling and cellular processes > Cytoskeleton proteins
* Cytoskeleton proteins > Eukaryotic cytoskeleton proteins > Actin filaments / Microfilaments > Actin-binding proteins > Cross-linking proteins
* Cytoskeleton proteins > Eukaryotic cytoskeleton proteins > Intermediate filaments > Intermediate filament-binding proteins

Genes in model organisms:
* Homo sapiens (human): SPTA1
* Mus musculus (house mouse): Spta1
* Rattus norvegicus (rat): Spta1

Cross-references:
* GO: 0008091

References:
* Curtis PJ et al. Sequence comparison of human and murine erythrocyte alpha-spectrin cDNA. Gene 36:357-62 (1985) PMID:3000887
